Reactions and enzymes of one metabolic pathway
1. malonyl-CoA = acetyl-CoA + CO2
   enzyme: malonyl-S-ACP decarboxylase (EC 4.1.1.87) [Bacillus subtilis subsp. subtilis str. 168 pksF]; malonyl-CoA decarboxylase (EC 4.1.1.9) [Homo sapiens MLYCD; Mus musculus Mlycd]; carboxymethylproline synthase (EC 2.3.1.226); chalcone synthase (EC 2.3.1.74) [Arabidopsis thaliana CHS; Bacillus subtilis subsp. subtilis str. 168 bcsA]
   note: natural substrates
   ids: KEGG R00233; MetaCyc MALONYL-COA-DECARBOXYLASE-RXN; SABIO-RK 750; BRENDA BR340
2. acetyl-CoA + malonyl-CoA + H2O + H+ = 3,5,7,9,11,13,15,17,19-nonaoxoicosanoate + coenzyme A + CO2
   enzyme: no enzyme assigned
   note: natural substrates
   ids: MetaCyc RXN-11975
3. Tetracenomycin E + S-Adenosyl-L-methionine <=> Tetracenomycin A2 + S-Adenosyl-L-homocysteine
   enzyme:  (EC 2.1.1)
   note: O-methyltransferase, tcmP; natural substrates
   ids: KEGG R06703; MetaCyc RXN-15436
4. S-adenosyl-L-methionine + tetracenomycin D3 = tetracenomycin B3 + S-adenosyl-L-homocysteine
   enzyme:  (EC 2.1.1)
   note: natural substrates
   ids: MetaCyc RXN-15409
5. S-adenosyl-L-methionine + tetracenomycin B3 = tetracenomycin E + S-adenosyl-L-homocysteine + H+
   enzyme:  (EC 2.1.1)
   note: natural substrates
   ids: MetaCyc RXN-15435
6. 3,5,7,9,11,13,15,17,19-nonaoxoicosanoate = 3,5-dioxo-6-[4,5,7-trihydroxy-3-(3-oxobutanoyl)naphthalen-2-yl]hexanoate + H2O
   enzyme: no enzyme assigned
   note: natural substrates
   ids: MetaCyc RXN-15413
7. tetracenomycin A2 + 2 O2 + 2 NADPH + 2 H+ = tetracenomycin C + 2 NADP+ + H2O
   enzyme: tetracenomycin A2 monooxygenase-dioxygenase (EC 1.14.13.200)
   note: It has been shown that the 4- and 12a-OH groups of the product are derived from two separate dioxygen molecules, while the 4a-OH group is derived from a water molecule |CITS: [11009387]|. Thus water is both used as a substrate and formed from molecular oxygen during catalysis.; natural substrates
   ids: KEGG R06704; MetaCyc RXN-15434; BRENDA BR51077
8. 3,5-dioxo-6-[4,5,7-trihydroxy-3-(3-oxobutanoyl)naphthalen-2-yl]hexanoate = tetracenomycin F2 + H2O
   enzyme: no enzyme assigned
   note: natural substrates
   ids: MetaCyc RXN-15412
9. tetracenomycin F2 = tetracenomycin F1 + H2O
   enzyme: tetracenomycin F2 cyclase (EC 4.2.1.154)
   note: natural substrates
   ids: KEGG R06699; MetaCyc RXN-15056; BRENDA BR51058
10. tetracenomycin F1 + O2 = tetracenomycin D3 + H2O
   enzyme: tetracenomycin-F1 monooxygenase (EC 1.13.12.21)
   note: natural substrates
   ids: KEGG R06700; MetaCyc RXN-14695; BRENDA BR50567
Gene names in square brackets are Swiss-Prot proteins with that EC number.

Pathway: tetracenomycin C biosynthesis (MetaCyc pathway; reactions matched in BKMS-react)